Organism: Homo sapiens
Cofactors: Magnesium
EC: 2.7.8.1;2.7.8.2

Reactions catalysed
1-alkyl-2-acylglycerol + CDP-ethanolamine => 1-alkyl-2-acylglycerol 3 phosphoethanolamine(18:0/20:4) + Cytidine monophosphate

Function
Catalyzes both phosphatidylcholine and phosphatidylethanolamine biosynthesis from CDP-choline and CDP-ethanolamine, respectively. Involved in protein-dependent process of phospholipid transport to distribute phosphatidyl choline to the lumenal surface. Has a higher cholinephosphotransferase activity than ethanolaminephosphotransferase activity.

Enzyme or complex: Choline/ethanolaminephosphotransferase 1 (CEPT1, UniProt Q9Y6K0)